# G1-specific transcription factors activator MSA1
KEGG ortholog K21628
Symbol: MSA1

Functional classification
  KEGG Orthology (KO) > Not Included in Pathway or Brite > Unclassified: genetic information processing > Transcription

Genes in model organisms
  Saccharomyces cerevisiae (budding yeast): MSA1

References
  Ashe M et al. The SBF- and MBF-associated protein Msa1 is required for proper timing of G1-specific transcription in Saccharomyces cerevisiae. J Biol Chem 283:6040-9 (2008) PMID:18160399
